MNXR172242: beta-N-acetylhexosaminidase

Reaction: N-acetyl-D-galactosamine (MNXM1105933) + N-Acetyl-D-glucosaminyl-1,3-beta-D-galactosyl-1,4-D- glucosylceramide (MNXM729843) = Globoside (MNXM736487) + H2O (WATER)
Not balanced or not checked.
EC numbers: 3.2.1.52 (beta-N-acetylhexosaminidase)

The same reaction in each source database:
- SABIO-RK 14356: H2O + Globoside = N-Acetylgalactosamine + N-Acetyl-D-glucosaminyl-1,3-beta-D-galactosyl-1,4-D- glucosylceramide
